Pathway figure: A schematic pathway for rosiglitazone induced HO‐1 expression in HPAEpiCs
Paper: Haem oxygenase‐1 up‐regulation by rosiglitazone via ROS‐dependent Nrf2‐antioxidant response elements axis or PPARγ attenuates LPS‐mediated lung inflammation. Rou‐Ling Cho, et al. Br J Pharmacol. 2018 Oct;175(20):3928-3946. PMC6151343, Figure 10
Text mining of the figure suggests these Homo sapiens genes: TLR4, PAICS, ICAM1

Caption: A schematic pathway for rosiglitazone induced HO‐1 expression in HPAEpiCs. Rosiglitazone attenuated LPS‐induced ICAM‐1 expression and lung monocyte/leukocyte accumulation by up‐regulating HO‐1 expression via two manners: PPARγ dependence and PPARγ independence. Activated PPARγ directly bound to PPARγ responsive element of HO‐1 promoter, which increased the expression of HO‐1 gene. In the PPARγ independent pathway, rosiglitazone enhanced NADPH oxidase activity, which resulted in the accumulation of intracellular ROS. Imbalance of oxidative stress promoted the phosphorylation of c‐Src/Pyk2/Akt and the activation of Nrf2. After nuclear translocation, Nrf2 binds to the ARE region of HO‐1 promoter and increases the expression of the HO‐1 gene.
